Targeting metabolism and AMP-activated kinase with metformin to sensitize non-small cell lung cancer (NSCLC) to cytotoxic therapy: translational biology and rationale for current clinical trials
Targeting metabolism and AMP-activated kinase with metformin to sensitize non-small cell lung cancer (NSCLC) to cytotoxic therapy: translational biology and rationale for current clinical trials. Michael Troncone, et al. Oncotarget. 2017 Aug 22;8(34):57733-57754. PMC5593680, F3

Inhibition of mitochondria OxPhos complex I by metformin creates in cancer cells a metabolic stress characterized by increased levels of AMP/ADP and potential generation of Reactive Oxygen Species (ROS). The first leads to AMPK activation through binding on the AMPK γ subunit, while the second is likely responsible for the observed trigger of DDR, activation of ATM and induction of γH2Ax foci and activation of AMPK. These effects enhance further the activation of AMPK mediated by genotoxic stress leading to improved suppression of the downstream events such as the mTOR pathway, metabolic gene expression, cell growth, cell cycle progression and survival.

Candidate Homo sapiens genes, from OCR of the figure and alias matching: EGFR, ATM, TSC2, RHEB, FAS, ACLY, MTOR, EIF4E, SCAP
